Ortholog: (12E)-labda-8(17),12,14-triene synthase
KEGG ortholog K22930
Symbol: cldD
EC: 4.2.3.193
